drd2b (ZFIN:ZDB-GENE-030910-2)
GO-CAM causal activity model. Organism: Danio rerio.

Annotated activities:
- drd2b has dopamine neurotransmitter receptor activity, coupled via Gi/Go [PMID 15188433]
- drd2b acts causally upstream of or within G protein-coupled dopamine receptor signaling pathway [PMID 15188433]
Other statements:
- drd2b (located in membrane) [PMID 15188433]